Drug group: Cyclizine
KEGG drug group DG01105

## Class
  Anti-allergic agent
  DG01557  Histamine receptor antagonist
  DG01482  Histamine receptor H1 antagonist

## Members
  D03621  Cyclizine (INN)
  D02090  Cyclizine lactate (BAN)
  D03622  Cyclizine hydrochloride (USP)

## Comment
  ATC code: R06AE03
